# Rubrofusarin
KEGG compound C09047

Properties:
Formula: C15H12O5
Exact mass: 272.0685
Mol weight: 272.25

Classification:
Phytochemical compounds > Polyketides > Pyrones > Naphthopyrones

Cross-references:
CAS: 3567-00-8
PubChem: 11239
ChEBI: 8908
KNApSAcK: C00002445
J-GLOBAL: J13.000A
